Glycogen biosynthesis in Cryptococcus deneoformans (strain B-3501A) (Cryptococcus neoformans var. neoformans serotype D)

Class: Glycan biosynthesis

Member: 1,4-alpha-glucan-branching enzyme, gene GLC3 (CNBA3620), UniProt P0CN83, EC 2.4.1.18
  Transfers a segment of a (1->4)-alpha-D-glucan chain to a primary hydroxy group in a similar glucan chain.
  Location: Cytoplasm
  Function: Glycogen-branching enzyme participates in the glycogen biosynthetic process along with glycogenin and glycogen synthase. Generates alpha-1,6-glucosidic branches from alpha-1,4-linked glucose chains, to increase solubility of the glycogen polymer.
  Evidence for the pathway: by similarity
